# DNASE2B
Type: protein
Organism: Homo sapiens
Identifier: Q8WZ79
Protein name: Deoxyribonuclease-2-beta

Curated causal relations that act on it:
HSF4 (Heat shock factor protein 4) increases the expression of DNASE2B by transcriptional regulation (indirect).
  Evidence (PMID 23507146; Homo sapiens): We found that HSF4 promoted the expression and DNase activity of DLAD by directly binding to the DLAD promoter.